PRMT3 (Homo sapiens): relations recorded in HumanCyc
The pairs below are inferred automatically from reactions and complexes. Any citations are for those, not for the pair itself.

PRMT3 catalyses a step that follows the step catalysed by ADPRH [PMID 17439947]; KDM3A [PMID 16603237, 17439947, 27337104]; KDM5C [PMID 17439947, 27337104]; KDM6B [PMID 17439947, 27337104]; MAT1A [PMID 9175157, 9642256, 10514445, 10644686, 10899106, 12163696 and 2 more]; MAT2A [PMID 9175157, 9642256, 10514445, 10644686, 10899106, 12163696 and 2 more]; MAT2B [PMID 9175157, 9642256, 10514445, 10644686, 10899106, 12163696 and 2 more]; PARK7 [PMID 17439947, 25416785].
PRMT3 catalyses a step that precedes the step catalysed by AHCY [PMID 9586999, 9642256, 10899106, 12590576, 15024124, 15473865 and 2 more]; AHCYL1 [PMID 17439947]; AHCYL2 [PMID 17439947]; KDM3A [PMID 16603237, 17439947, 27337104]; KDM5C [PMID 17439947, 27337104]; KDM6B [PMID 17439947, 27337104].
PRMT3 controls consumption of S-adenosyl-L-methionine zwitterion [PMID 9642256, 10899106, 15473865, 17439947].
PRMT3 controls production of S-adenosyl-L-homocysteine zwitterion [PMID 9642256, 10899106, 15473865, 17439947].